Automatic matches of the figure's words to Homo sapiens gene names (unchecked): CYP1A1, CYP27B1, CYP1A2, CYP1B1, NBL1, RNY5, TPSAB1

Caption: Light promotes root growth and nutrient absorption. (a) CYP1 is a phloem mobile protein that regulates shoot-to-root homeostasis. Light intensity determines the expression level of CYP1 in source leaves. Shoot-derived CYP1 protein accumulates in the roots, leading to activation of the auxin responses, thereby enhancing lateral root formation. Phloem-mediated systemic regulation, through this CYP1 pathway, is also involved in xylem development, which is critical for transport of H2O and mineral nutrients from roots to shoots. (b) Arabidopsis ELONGATED HYPOCOTYL5 (HY5), a key positive regulator of light signaling, is a phloem mobile transcription factor that traffics from shoot to root. In the aboveground tissue, HY5 binds to the promoters of TPS1, SWEET11, and SWEET12 to regulate carbon fixation and phloem-mediated transport of photoassimilates. Mobile HY5, derived from shoots, binds the promoter regions of HY5 and NRT2.1 genes in the root to promote root growth and nitrate uptake. Both shoot-derived CYP1 and HY5 can lead to enhanced root activity to improve shoot growth. These long-distance signaling agents also contribute to balancing the plant’s shoot-to-root ratio. Red darts indicate up-regulation of described responses.
Paper: Systemic Signaling: A Role in Propelling Crop Yield. Jieyu Chen, et al. Plants (Basel). 2022 Jun;11(11):1400. PMC9182853, F3
Pathway figure: Systemic Signaling: A Role in Propelling Crop Yield
